Reaction: H2O + ABZ-SGADVLYQPPQTSITSAVLQSGFRK(DNP)-NH2 <-> SGFRK(DNP)-NH2 + ABZ-SGADVLYQPPQTSITSAVLQ (SABIO-RK)

SARS coronavirus: SARS coronavirus main proteinase (EC 3.4.22.69), 1a (P0C6U8), rep (P0C6X7). Source: Increase of SARS-CoV 3CL peptidase activity due to macromolecular crowding effects in the milieu composition (PMID 21087086).
  ABZ-SGADVLYQPPQTSITSAVLQSGFRK(DNP)-NH2 + H2O => ABZ-SGADVLYQPPQTSITSAVLQ + SGFRK(DNP)-NH2
  values for wildtype 3CLpro (aa 3241-3546), pH 7.5, 25.0 °C: Km(ABZ-SGADVLYQPPQTSITSAVLQSGFRK(DNP)-NH2) 1.1e-06 M, kcat(ABZ-SGADVLYQPPQTSITSAVLQSGFRK(DNP)-NH2) 0.38 s^-1, kcat/Km(ABZ-SGADVLYQPPQTSITSAVLQSGFRK(DNP)-NH2) 2000 M^-1 s^-1, kcat/Km(ABZ-SGADVLYQPPQTSITSAVLQSGFRK(DNP)-NH2) 3.45e+05 M^-1 s^-1
SARS coronavirus: SARS coronavirus main proteinase (EC 3.4.22.69), rep (P0C6X7), 1a (P0C6U8). Source: Increase of SARS-CoV 3CL peptidase activity due to macromolecular crowding effects in the milieu composition (PMID 21087086).
  ABZ-SGADVLYQPPQTSITSAVLQSGFRK(DNP)-NH2 + H2O => SGFRK(DNP)-NH2 + ABZ-SGADVLYQPPQTSITSAVLQ; activated by Sodium sulfate; rate law Michaelis-Menten; recombinant; pH 7.5, 25 °C; concentration(unknown compound) 5e-08 M, Km(ABZ-SGADVLYQPPQTSITSAVLQSGFRK(DNP)-NH2) 1.1e-06 ± 2e-07 M, concentration(Sodium sulfate) 1 M, kcat/Km(ABZ-SGADVLYQPPQTSITSAVLQSGFRK(DNP)-NH2) 3.45e+05 M^-1 s^-1, kcat 0.38 ± 0.03 s^-1